Pathway figure: Differential phosphorylation of MAPK pathways during response to cell wall damage
Paper: The Aspergillus fumigatus Phosphoproteome Reveals Roles of High-Osmolarity Glycerol Mitogen-Activated Protein Kinases in Promoting Cell Wall Damage and Caspofungin Tolerance. Eliciane Cevolani Mattos, et al. mBio. 2020 Jan-Feb;11(1):e02962-19. PMC7002344, F10
Automatic matches of the figure's words to Homo sapiens gene names (unchecked): ROM1, CDC42, PAF1, CIB1, C2, CIB2

Caption: Differential phosphorylation of MAPK pathways during response to cell wall damage. The wild-type, ΔsakA, ΔmpkC, and ΔsakA ΔmpkC strains were exposed to CR for 30 min. Phosphorylated (green boxes) or dephosphorylated (red boxes) proteins in the presence of CR are shown in the different MAPK pathways. Superscript names correspond to the respective homologue genes in S. cerevisiae. Proteins with no phosphorylation modulation are represented with the S. cerevisiae corresponding name, adapted from the MAPK signaling pathway, yeast, Aspergillus fumigatus, in KEGG (Kyoto Encyclopedia of Genes and Genomes [https://www.genome.jp/kegg/]).
